Curated chemical-gene interactions, Comparative Toxicogenomics Database
Organism: Dicentrarchus labrax

The compound results in decreased activity of protein:
- CA2 (PMID 22561108)

Compound: Chlorpyrifos (MeSH D004390)
